Molecular mechanism of ferroptosis in BCa
Mechanisms of ferroptosis and targeted therapeutic approaches in urological malignancies. Wenjie Ma, et al. Cell Death Discov. 2024;10(NA). PMC11464522, F4

In BCa, ferroptosis can be regulated through various mechanisms, including GSH levels, lipid metabolism, mitochondrial metabolism, and the MAPK signaling pathway. Abbreviations: PUFAs, polyunsaturated fatty acids; CoA, coenzyme A; PL-PUFAs, phospholipid-containing PUFAs; ACSL4, acyl-CoA synthetase long-chain family member 4; LPCAT3, lysophosphatidylcholine acyltransferase 3; TF, transferrin; TFR1, transferrin receptor 1; STEAP3, iron oxide reductase steam 3; DMT1, divalent metal transporter 1; NCOA4, nuclear receptor coactivator 4; LIP, labile iron pool; SLC7A11, solute carrier family 7 member 11; SLC3A2, solute carrier family 3 member 2; GSH, glutathione; GSSG, Oxidized glutathione; GPX4, glutathione peroxidase 4; NRF2, nuclear factor erythroid 2-related factor 2; ROS, Reactive Oxygen Species; PHGDH, phosphoglycerol dehydrogenase; EMP1, epithelial membrane protein 1; FLRT2, fibronectin leucine rich transmembrane protein 2; PCBP1, poly C binding protein 1

Possible Homo sapiens genes, matched automatically to the figure's text: TF, PHGDH, PCBP2, EMP1, PPARG, HSPA5, WTAP, SLC7A11, SLC3A2, ACSL4, FLRT2, STEAP3, LPCAT3, NCOA4, GPX4, PCBP1, LACTB, PISD, HSPB1, ST6GALNAC6
